4-hydroxybenzyl alcohol
organism not stated, Comparative Toxicogenomics Database, MeSH C018966

4-hydroxybenzyl alcohol results in decreased activity of protein:
- CS (PMID 30273962)

Interactions in context:
- TYR protein results in increased oxidation of 4-hydroxybenzyl alcohol (PMID 19944085)

Effects on cell and tissue processes:
- [4-hydroxybenzyl alcohol results in decreased hydrolase activity, acting on glycosyl bonds] which results in decreased glycosyl compound catabolic process, in Cell-Free System (PMID 30273962)
- 4-hydroxybenzyl alcohol results in decreased hydrolase activity, acting on glycosyl bonds, in Cell-Free System (PMID 30273962)
- 4-hydroxybenzyl alcohol results in increased negative regulation of cyclic-nucleotide phosphodiesterase activity, in Cell-Free System (PMID 30273962)
